hsa-miR-1286
Homo sapiens, miRTarBase

Content: experimentally tested microRNA to target interactions; genes are those of the organism named

Weak evidence from HITS-CLIP, PMID 19536157 (2):
- CCNQ (cyclin Q)
- NCAN (neurocan)

Weak evidence from HITS-CLIP, PMID 23313552 (5):
- SCD (stearoyl-CoA desaturase)
- ZMYM1 (zinc finger MYM-type containing 1)
- NUP210 (nucleoporin 210)
- GDPD5 (glycerophosphodiester phosphodiesterase domain containing 5)
- TM9SF3 (transmembrane 9 superfamily member 3)

Weak evidence from HITS-CLIP, PMID 23824327 (5):
JAG2, SLFN12L, AFG2A, CNBP, TVP23C

Weak evidence from HITS-CLIP, PMID 27418678 (1):
FXYD6

Weak evidence from HITS-CLIP, PMID 28735896 (1):
AKR1A1

Weak evidence from PAR-CLIP, PMID 20371350 (6):
CMTM4, CREBZF, MIMS1, POP7, PTBP1, PUS3

Weak evidence from PAR-CLIP, PMID 21572407 (10):
- ZNF805 (zinc finger protein 805)
- STK11IP (serine/threonine kinase 11 interacting protein)
- SLC25A44 (solute carrier family 25 member 44)
- ENOX2 (ecto-NOX disulfide-thiol exchanger 2)
- MRPS10 (mitochondrial ribosomal protein S10)
- ADH4 (alcohol dehydrogenase 4 (class II), pi polypeptide)
- CTTNBP2NL (CTTNBP2 N-terminal like)
- SLC71A2 (solute carrier family 71 member 2)
- BLOC1S6 (biogenesis of lysosomal organelles complex 1 subunit 6)
- ZNF507 (zinc finger protein 507)

Weak evidence from PAR-CLIP, PMID 22012620 (3):
BANP, SNX29, TEAD1

Weak evidence from PAR-CLIP, PMID 22100165 (3):
ADH5, GJB1, LINC02910

Weak evidence from PAR-CLIP, PMID 22291592 (1):
- GRK1 (G protein-coupled receptor kinase 1)

Weak evidence from PAR-CLIP, PMID 23446348 (3):
ATP6AP1, MIXL1, USP46

Weak evidence from PAR-CLIP, PMID 23592263 (28):
- ADAR (adenosine deaminase RNA specific)
- AGO2 (argonaute RISC catalytic component 2)
- CAD (carbamoyl-phosphate synthetase 2, aspartate transcarbamylase, and dihydroorotase)
- EN2 (engrailed homeobox 2)
- FN3KRP (fructosamine 3 kinase related protein)
- GBA2 (glucosylceramidase beta 2)
- GID4 (GID complex subunit 4 homolog)
- GON7 (GON7 subunit of KEOPS complex)
- JADE2 (jade family PHD finger 2)
- MGRN1 (mahogunin ring finger 1)
- MLXIP (MLX interacting protein)
- MTRF1L (mitochondrial translation release factor 1 like)
- NPEPPS (aminopeptidase puromycin sensitive)
- PACSIN2 (protein kinase C and casein kinase substrate in neurons 2)
- PCDHB11 (protocadherin beta 11)
- PERP (p53 apoptosis effector related to PMP22)
- PRDX5 (peroxiredoxin 5)
- PSMD11 (proteasome 26S subunit, non-ATPase 11)
- RABL2A (RAB, member of RAS oncogene family like 2A)
- RABL2B (RAB, member of RAS oncogene family like 2B)
- RNF38 (ring finger protein 38)
- SHISA6 (shisa family member 6)
- SLC2A4 (solute carrier family 2 member 4)
- TNRC6B (trinucleotide repeat containing adaptor 6B)
- TRMT6 (tRNA methyltransferase 6 non-catalytic subunit)
- WASL (WASP like actin nucleation promoting factor)
- ZC3HAV1L (ZC3HAV1 like)
- ZSCAN25 (zinc finger and SCAN domain containing 25)

Weak evidence from PAR-CLIP, PMID 24398324 (4):
ABCF2, BLTP1, DCP2, PISD

Weak evidence from PAR-CLIP, PMID 26701625 (26):
- HMGN2 (high mobility group nucleosomal binding domain 2)
- LUZP1 (leucine zipper protein 1)
- CLU (clusterin)
- HGS (hepatocyte growth factor-regulated tyrosine kinase substrate)
- RANGAP1 (Ran GTPase activating protein 1)
- MKNK2 (MAPK interacting serine/threonine kinase 2)
- GMEB2 (glucocorticoid modulatory element binding protein 2)
- SCAMP4 (secretory carrier membrane protein 4)
- PKM (pyruvate kinase M1/2)
- BSN (bassoon presynaptic cytomatrix protein)
- RUSF1 (RUS family member 1)
- MECP2 (methyl-CpG binding protein 2)
- NCS1 (neuronal calcium sensor 1)
- GPATCH3 (G-patch domain containing 3)
- EPHA2 (EPH receptor A2)
- CBX8 (chromobox 8)
- NFIC (nuclear factor I C)
- TRMT5 (tRNA methyltransferase 5)
- KDM6B (lysine demethylase 6B)
- HIC2 (HIC ZBTB transcriptional repressor 2)
- DDR1 (discoidin domain receptor tyrosine kinase 1)
- SMOX (spermine oxidase)
- DDX11 (DEAD/H-box helicase 11)
- PTMS (parathymosin)
- KCNH2 (potassium voltage-gated channel subfamily H member 2)
- GDF15 (growth differentiation factor 15)

Weak evidence from PAR-CLIP, PMID 27292025 (5):
MEIS1, QSOX1, COTL1, RAB11B, VAMP3
